MNXR134345: reaction in the MetaNetX namespace

Reaction: L-2-aminoadipate + H(+) + ATP + H2O = L-2-Aminoadipate adenylate + 2 phosphate
Mass and charge balanced.
Compounds:
- L-2-aminoadipate (MNXM1368894; chebi:58672), C6H10NO4, charge -1, SMILES [NH3+][C@@H](CCCC(=O)[O-])C(=O)[O-]
- H(+) (MNXM1; mnx:PROTON), H, charge 1, SMILES [H+]
- ATP (MNXM3; chebi:30616), C10H12N5O13P3, charge -4, SMILES NC1=NC=NC2=C1N=CN2[C@@H]1O[C@H](COP(=O)([O-])OP(=O)([O-])OP(=O)([O-])[O-])[C@@H](O)[C@H]1O
- H2O (WATER; mnx:WATER), H2O, charge 0, SMILES [H]O[H]
- L-2-Aminoadipate adenylate (MNXM735133; chebi:6163), C16H23N6O10P, charge 0, SMILES NC1=NC=NC2=C1N=CN2[C@@H]1O[C@H](COP(=O)(O)OC(=O)CCC[C@H](N)C(=O)O)[C@@H](O)[C@H]1O
- phosphate (MNXM9; chebi:43474), HO4P, charge -2, SMILES [H]OP(=O)([O-])[O-]

The same reaction in each source database:
- ModelSEED rxn02225: H2O + ATP + L-2-Aminoadipate = 2 Phosphate + H+ + alpha-Aminoadipoyl-C6-AMP
